MNXR169336: reaction in the MetaNetX namespace

Reaction: 5'-deoxyadenosine (MNXM1103313) + a 7(1)-hydroxybacteriochlorophyllide c (MNXM162813) + H(+) (MNXM1) + L-methionine (MNXM738804) = S-adenosyl-L-methionine (MNXM1363767) + a bacteriochlorophyllide c (MNXM726549) + H2O (WATER)
Mass and charge balanced.
Compounds:
- 5'-deoxyadenosine (MNXM1103313; chebi:17319), C10H13N5O3, charge 0, SMILES C[C@H]1O[C@@H](N2C=NC3=C2N=CN=C3N)[C@H](O)[C@@H]1O
- a 7(1)-hydroxybacteriochlorophyllide c (MNXM162813; chebi:90969), C32H29MgN4O5*2, charge -1, SMILES [*]CC1=C(CO)C2=[N+]3C1=CC1=C([*])C4=C5C(=C6[C@@H](CCC(=O)[O-])[C@H](C)C7=[N+]6[Mg-2]3(N3C(=C2)C(C(C)O)=C(C)C3=C7C)N15)CC4=O
- H(+) (MNXM1; mnx:PROTON), H, charge 1, SMILES [H+]
- L-methionine (MNXM738804; chebi:57844), C5H11NO2S, charge 0, SMILES CSCC[C@H]([NH3+])C(=O)[O-]
- S-adenosyl-L-methionine (MNXM1363767; chebi:59789), C15H23N6O5S, charge 1, SMILES C[S+](CC[C@H]([NH3+])C(=O)[O-])C[C@H]1O[C@@H](N2C=NC3=C2N=CN=C3N)[C@H](O)[C@@H]1O
- a bacteriochlorophyllide c (MNXM726549; chebi:90965), C32H29MgN4O4*2, charge -1, SMILES [*]CC1=C(C)C2=[N+]3C1=CC1=C([*])C4=C5C(=C6[C@@H](CCC(=O)[O-])[C@H](C)C7=[N+]6[Mg-2]3(N3C(=C2)C(C(C)O)=C(C)C3=C7C)N15)CC4=O
- H2O (WATER; mnx:WATER), H2O, charge 0, SMILES [H]O[H]

The same reaction in each source database:
- Rhea 49164: a bacteriochlorophyllide c + S-adenosyl-L-methionine + H2O = a 7(1)-hydroxybacteriochlorophyllide c + 5'-deoxyadenosine + L-methionine + H(+)
